Pathway figure: Scoparone Improves Nonalcoholic Steatohepatitis Through Alleviating JNK/Sab Signaling Pathway-Mediated Mitochondrial Dysfunction
Paper: Scoparone Improves Nonalcoholic Steatohepatitis Through Alleviating JNK/Sab Signaling Pathway-Mediated Mitochondrial Dysfunction. Yuwei Jiang, et al. Front Pharmacol. 2022;13:863756. PMC9110978, F9

Caption: The sketch of the mechanism of JNK/Sab signaling pathway involved in mitochondrial dysfunction in NASH and the effect of Scoparone. Stimulated by free fatty acids, JNK is activated and binds to the outer mitochondrial transmembrane protein Sab, which then releases and promotes the activation of SHP-1 in mitochondria. Phosphorylated SHP-1 could induce the inactivation of Src, which leads to damage of mitochondrial electron transport chain, thereby reducing ATP production and increasing ROS generation. The mitochondrial damage in turn stimulates JNK and thus results in sustained activation of JNK. Scoparone can reverse this process partly through inhibiting the JNK/Sab signaling.
